5-hydroxymethylomeprazole
Mus musculus, Comparative Toxicogenomics Database, MeSH C049963

Interactions in context:
- [CYP2C37 protein results in increased metabolism of Omeprazole] which results in increased chemical synthesis of 5-hydroxymethylomeprazole (PMID 30503582)
